Compound: Androstane-3,17-diol dipropionate
KEGG compound C14624
Also called: 5alpha-Androstane-3alpha,17beta-diol dipropionate

Properties:
Formula: C25H40O4
Exact mass: 404.2927
Mol weight: 404.5827

Cross-references:
CAS: 4350-14-5
PubChem: 17395624
ChEBI: 34537
NIKKAJI: J2.788.574H
